A biochemical reaction

Equation:
S-Adenosylmethioninamine + 1,3-Diaminopropane <=> 5'-Methylthioadenosine + Norspermidine + H+

Compounds:
- H+ (C00080, H)
- 5'-Methylthioadenosine (C00170, C11H15N5O3S)
- 1,3-Diaminopropane (C00986, C3H10N2)
- S-Adenosylmethioninamine (C01137, C14H23N6O3S)
- Norspermidine (C03375, C6H17N3)

Substrate-product pairs:
- 5'-Methylthioadenosine / S-Adenosylmethioninamine (RC00021)
- 1,3-Diaminopropane / Norspermidine (RC00053)

The reaction described above: S-adenosylmethioninamine:propane-1,3-diamine 3-aminopropyltransferase
KEGG reaction R03271

Enzymes:
- sym-norspermidine synthase (EC 2.5.1.23)

Cross-references:
- RHEA: 23247
